ARHGEF3-AS1 (Homo sapiens): relations recorded in Comparative Toxicogenomics Database

ARHGEF3-AS1 is affected by tebuconazole [PMID 30458266].